# Bruton agammaglobulinemia tyrosine kinase
KEGG ortholog K07370
Symbol: BTK
EC: 2.7.10.2

Pathways
- NF-kappa B signaling pathway (map04064)
- Osteoclast differentiation (map04380)
- Platelet activation (map04611)
- B cell receptor signaling pathway (map04662)
- Fc epsilon RI signaling pathway (map04664)
- Epstein-Barr virus infection (map05169)
- Primary immunodeficiency (map05340)

Diseases
- Agammaglobulinemias (H00085)
- Growth hormone deficiency (H00254)
- Isolated growth hormone deficiency (H02035)

Functional classification
- KEGG Orthology (KO) > Brite Hierarchies > Protein families: metabolism > Protein kinases
- Enzymes > 2. Transferases > 2.7  Transferring phosphorus-containing groups > 2.7.10  Protein-tyrosine kinases > 2.7.10.2  non-specific protein-tyrosine kinase
- Protein kinases > Non-receptor tyrosine kinases > TEC family

Genes in model organisms
- Homo sapiens (human): BTK
- Mus musculus (house mouse): Btk
- Rattus norvegicus (rat): Btk
- Danio rerio (zebrafish): btk

Cross-references
- GO: 0004715

References
- Bradshaw JM. The Src, Syk, and Tec family kinases: distinct types of molecular switches. Cell Signal 22:1175-84 (2010) doi:10.1016/j.cellsig.2010.03.001
- Vetrie D et al. The gene involved in X-linked agammaglobulinaemia is a member of the src family of protein-tyrosine kinases. Nature 361:226-33 (1993) PMID:8380905
